PRR16: innate immunity interactions
Curated in InnateDB. Organism: Homo sapiens.

- APP physically associates with PRR16 (physical association). protein array, PMID 21832049